Level of organisation: Organ
Organ: ovary sex cord
Component: process ovarian follicle development (GO:0001541), object ovarian follicle (UBERON:0001305), action decreased
Upstream events: Disrupted, initiation of meiosis of oogonia in the ovary; Apoptosis
Downstream events: disrupted, ovarian cycle; Premature ovarian Insufficiency
Taxa (evidence): mouse (high), human (high), rat (high)
Life stages: All life stages (moderate)
Sex: Female (high)

Name: Decreased, size of the ovarian reserve
Key event 1883, AOP-Wiki

Part of:
- Decreased ALDH1A (RALDH) activity leading to decreased fertility via disrupted meiotic initiation of fetal oogonia (AOP 398, as key event)
- Aryl hydrocarbon Receptor (AHR) activation causes Premature Ovarian Insufficiency via Bax mediated apoptosis (AOP 563, as key event)

How it works:
Formation of the follicle pool (follicle assembly)
During fetal life, primordial germ cells migrate to the genital ridges where they arrange into germ cell nests and proceed through to meiosis prophase I (Pepling & Spradling, 2001). Assembly into individual follicles occurs via mechanisms that are not well known, but involves germ cell nest break down and a reduction in oocyte numbers via programmed cell death. Somatic pre-granulosa cells infiltrate between the oocytes, arrange around them in a single layer, and establish what is called the primordial follicles (Escobar et al, 2008; Gawriluk et al, 2011; Pepling & Spradling, 2001). The primordial follicles constitute the follicle pool - a limited stock of oocytes that are available for maturation and potential fertilization determining the length of a female’s reproductive life span (Grive & Freiman, 2015).
The timing of follicle assembly differs between mammalian species, but the processes involved seem to be relatively well conserved (Grive & Freiman, 2015). In humans, follicle assembly occurs during mid-gestation whereas in mice and rats it is initiated around the time of birth and continues until approximately six days post partum.
Reduced follicle pool as Key Event
An intact follicle pool is critical for female fertility. Any disruption to the formation of the final pool can have adverse consequences for reproductive capacity, leading to sub- or infertility. Loss of oocytes/follicles can occur during any of the abovementioned stages during the process of follicle assembly – oocyte nest breakdown, programmed cell death or somatic pre-granulosa cell intrusion. Follicle assembly and establishment of the functional follicle pool is also dependent on the stages occurring before this process, e.g. migration of primordial germ cells to the genital ridges, sex determination and meiosis.

How it is measured or detected:
In animal studies, counting of follicles of different sizes is included in OECD guidelines: TG 416 (Two-Generation Reproductive Toxicity Study) and TG 443 (Extended One-Generation Reproductive Toxicity Study). It is a time-consuming and labor-intensive method and it is not recommended to compare values between studies (Tilly, 2003).
In humans, there is no direct way to count the follicle pool in vivo. Instead, surrogate markers are used. The most established biomarker for estimation of the follicle pool is anti-Müllerian hormone (AMH). It is readily measured in a blood sample and the levels are rather stable throughout the menstrual cycle (Broer et al, 2014).
The size of the pool can also be measured indirectly by mRNA and protein expression of meiotic markers, or by assessing overall ovary histology by histological assessments (Zhang et al, 2012).

Taxonomic applicability:
Follicle assembly occur in females during fetal life (humans) or around and after birth (rodents). Many of the mechanisms involved are preserved between mice, rats and humans.

References:
Broer SL, Broekmans FJM, Laven JSE, Fauser BCJM (2014) Anti-Müllerian hormone: ovarian reserve testing and its potential clinical implications. Hum Reprod Update 20: 688-701
Escobar ML, Echeverría OM, Ortíz R, Vázquez-Nin GH (2008) Combined apoptosis and autophagy, the process that eliminates the oocytes of atretic follicles in immature rats. Apoptosis 13: 1253-1266
Gawriluk TR, Hale AN, Flaws JA, Dillon CP, Green DR, Rucker 3rd EB (2011) Autophagy is a cell survival program for female germ cells in the murine ovary. Reproduction 141: 759-765
Grive KJ, Freiman RN (2015) The developmental origins of the mammalian ovarian reserve. Development 142: 2554-2563
Jefferson W, Newbold R, Padilla-Banks E, Pepling M (2006) Neonatal genistein treatment alters ovarian differentiation in the mouse: inhibition of oocyte nest breakdown and increased oocyte survival. Biol Reprod 74: 161-168
Mu X, Liao X, Chen X, Li Y, Wang M, Shen C, Zhang X, Wang Y, Liu X, He J (2015) DEHP exposure impairs mouse oocyte cyst breakdown and primordial follicle assembly through estrogen receptor-dependent and independent mechanisms. Journal of Hazardous Materials 298: 232-240
Pepling ME, Spradling AC (2001) Mouse ovarian germ cell cysts undergo programmed breakdown to form primordial follicles. Dev Biol 234: 339-351
Rodríguez HA, Santambrosio N, Santamaría CG, Muñoz-de-Toro M, Luque EH (2010) Neonatal exposure to bisphenol A reduces the pool of primordial follicles in the rat ovary. Reprod Toxicol 30: 550-557
Tilly JL (2003) Ovarian follicle counts--not as simple as 1, 2, 3. Reprod Biol Endocrinol 1: 11
Wang W, Hafner KS, Flaws JA (2014) In utero bisphenol A exposure disrupts germ cell nest breakdown and reduces fertility with age in the mouse. Toxicol Appl Pharmacol 276: 157-164
Zhang HQ, Zhang XF, Zhang LJ, Chao HH, Pan B, Feng YM, Li L, Sun XF, Shen W (2012) Fetal exposure to bisphenol A affects the primordial follicle formation by inhibiting the meiotic progression of oocytes. Mol Biol Rep 39: 5651-5657